putrescine biosynthesis I

Organisms with evidence: Lathyrus oleraceus, Pseudomonas aeruginosa, Avena sativa, Brassica juncea, Escherichia coli str. K-12 substr. MG1655, Solanum lycopersicum, Campylobacter jejuni subsp. jejuni 81116, Homo sapiens, Bacillus subtilis, Thermococcus kodakarensis KOD1
Source: MetaCyc

Reactions in order:
1. L-arginine + H+ => agmatine + CO2 (EC 4.1.1.19; ARGDECARBOX-RXN)
   enzyme: arginine decarboxylase [Pisum sativum], encoded by ADC (Q43075)
   enzyme: arginine decarboxylase [Pseudomonas aeruginosa], encoded by speA (PA4839)
   enzyme: arginine decarboxylase [Avena sativa], encoded by SPE1 (P22220)
   enzyme: arginine decarboxylase [Brassica juncea], encoded by MADC3 (Q9M617), MADC2 (Q9M618)
   enzyme: arginine decarboxylase, gene not recorded; cofactors: pyridoxal 5'-phosphate
   enzyme: arginine decarboxylase, degradative [Escherichia coli], encoded by adiA (b4117); cofactors: pyridoxal 5'-phosphate; inhibited by spermidine (competitive), a guanido compound (competitive), L-ornithine (competitive), L-lysine (competitive), a ureido compound (competitive); located in cytosol
   enzyme: arginine decarboxylase [Solanum lycopersicum], encoded by ADC (P49726)
   enzyme: pyruvoyl-dependent arginine decarboxylase, gene not recorded (protein arginine decarboxylase proenzyme cleavage product α subunit + arginine decarboxylase proenzyme cleavage product β subunit)
   enzyme: arginine decarboxylase, biosynthetic [Escherichia coli], encoded by speA (b2938); cofactors: pyridoxal 5'-phosphate, Mg2+; inhibited by α-difluoromethylarginine, (E)-α-monofluoromethyldehydroarginine, spermidine, α-monofluoromethylarginine, α-ethynylagmatine, α-monofluoromethylagmatine, α-allenylagmatine, putrescine (competitive); located in periplasm (sensu Gram-negative Bacteria)
   enzyme: arginine decarboxylase [Campylobacter jejuni], encoded by speA (A5KI48); cofactors: pyridoxal 5'-phosphate
   enzyme: arginine decarboxylase [Homo sapiens], encoded by ADC (Q96A70)
   enzyme: arginine decarboxylase [Bacillus subtilis], encoded by speA; located in cytosol
   enzyme: arginine decarboxylase [Thermococcus kodakarensis], encoded by pdaD
2. H2O + agmatine => urea + putrescine (EC 3.5.3.11; AGMATIN-RXN)
   enzyme: agmatinase [Bacillus subtilis], encoded by speB (BSU37490); cofactors: Mn2+
   enzyme: agmatinase [Homo sapiens], encoded by AGMAT (Q9BSE5); located in mitochondrion
   enzyme: agmatinase [Escherichia coli], encoded by speB (b2937); cofactors: Mn2+; inhibited by EDTA, EGTA, L-arginine (competitive), L-ornithine (noncompetitive); located in cytosol

Genes (9): ADC, speA, SPE1, MADC3, adiA, MADC2, pdaD, speB, AGMAT

Identifier: PWY-40
Pathway class: Putrescine Biosynthesis
Part of: superpathway of polyamine biosynthesis I; superpathway of putrescine biosynthesis
Linked pathways: putrescine -> spermidine biosynthesis I
Expected taxonomic range: Vertebrata; Bacteria
